Caption: Schematic diagram showing a putative GSH system and its role in LAB. A putative GSH system in LAB is illustrated in the figure. Every component may or may not be present in every genus and species of LAB. Genes or proteins whose activity is not yet established in LAB are shown with dotted circle. Glutathione (GSH) is made-up of three amino acids viz. glutamic acid (E), cysteine (C) and glycine (G). The enzymes of glutathione system are γ-glutamylcystiene synthetase (GshA), glutathione synthetase (GshB), glutathione bifunctional fusion protein (GshAB/GshF), glutathione reductase (GshR/Gor), and glutathione peroxidase (Gpo). GshA catalyzes the formation of γ-glutamylcysteine from glutamic acid and cysteine. Some LAB have only GshA homologs making γ-glutamylcysteine as the major thiol. This molecule also serves as antioxidant in some species. The classical two step biosynthesis of glutathione is absent and it is carried by bifunctional fusion protein GshF in some LAB like S. thermophilus. Some other LAB also have this fusion protein. Besides its possible de-novo synthesis, GSH is also imported from the medium possibly by CydDC, a heterodimeric ATP-binding cassette type transporter. Gpo and GshR are the two main enzymes involved in metabolism of glutathione. Former catalyzes the conversion of reduced glutathione (GSH) to oxidized form (GSSG) and the latter enzyme regenerates the reduced form. Glutathione-S-transferases (GSTs) are a class of enzymes which are involved in cellular detoxification of xenobiotics (X) using reduced glutathione. The exact cellular role of GST in LAB is not yet established. GSH also carries glutathionylation of key proteins of EMP pathway (e.g. GAPDH) and helps to maintain ATP production at required levels during stress conditions. GSH supplementation upregulates activity of enzymes like β-phophoglucomutase (β-Pgm), phosphate acetyltransferase (Pat) etc. during stress conditions []. Both synthesized as well as imported GSH is involved in protection of cells from various stress conditions.
Paper: Current status and emerging role of glutathione in food grade lactic acid bacteria. Sarang Dilip Pophaly, et al. Microb Cell Fact. 2012;11:114-114. PMC3462692, F1
Pathway figure: Schematic diagram showing a putative GSH system and its role in LAB
